Pathway: L-phenylalanine degradation
Organism: Atropa belladonna (Belladonna) (Deadly nightshade)

Class: Amino-acid degradation

Member: Aromatic amino acid aminotransferase 4, gene ArAT4, UniProt A0A0D3LQY6, EC 2.6.1.57, 2.6.1.58, 2.6.1.70
  an aromatic L-alpha-amino acid + 2-oxoglutarate => an aromatic oxo-acid + L-glutamate [RHEA:17533] PMID:25228340
  tetrahydro-4-hydroxyphenylpyruvate + L-phenylalanine => tetrahydrotyrosine + 3-phenylpyruvate [RHEA:33131] PMID:25228340
  L-phenylalanine + 2-oxoglutarate => 3-phenylpyruvate + L-glutamate [RHEA:25152] PMID:25228340
  L-tyrosine + 2-oxoglutarate => 3-(4-hydroxyphenyl)pyruvate + L-glutamate [RHEA:15093] PMID:25228340
  L-phenylalanine + pyruvate => 3-phenylpyruvate + L-alanine [RHEA:13053] PMID:25228340
  oxaloacetate + L-phenylalanine => 3-phenylpyruvate + L-aspartate [RHEA:14097] PMID:25228340
  Cofactors: pyridoxal 5'-phosphate
  Evidence for the pathway: experimental (PMID:25228340)
Member: Phenylpyruvate reductase, gene PPAR, UniProt A0A3S8UWA2, EC 1.1.1.110
  3-phenylpyruvate + NADH + H(+) => (R)-3-phenyllactate + NAD(+) [RHEA:38351] PMID:30511859
  Evidence for the pathway: experimental (PMID:30511859)
